Curated chemical-gene interactions, Comparative Toxicogenomics Database
Organism: Canis lupus familiaris

Interactions in context:
- the compound inhibits the reaction [Melitten results in increased secretion of HEXB protein] (PMID 21334356)

Compound: sialogangliosides (MeSH C025447)
